Organism: Bos taurus
Type: enzyme
General function: Involved in zinc ion binding
Specific function: Seems to have a role in zinc absorption and may function as an intracellular zinc transport protein.

## Associated metabolites
Zinc

Protein: Cysteine-rich protein 1 (gene CRIP1, UniProt Q56K04, BMDBP02483)